Organism: Carboxydothermus hydrogenoformans (strain ATCC BAA-161 / DSM 6008 / Z-2901)

Sub-pathway: L-seryl-tRNA(Sec) from L-serine and tRNA(Sec)
Step 1 of 1: Serine--tRNA ligase, gene serS (CHY_2697), UniProt Q3A8Q5, EC 6.1.1.11
  tRNA(Ser) + L-serine + ATP = L-seryl-tRNA(Ser) + AMP + diphosphate + H(+) [RHEA:12292]
  tRNA(Sec) + L-serine + ATP = L-seryl-tRNA(Sec) + AMP + diphosphate + H(+) [RHEA:42580]
  Location: Cytoplasm
  Evidence for the pathway: by sequence model

Sub-pathway: selenocysteinyl-tRNA(Sec) from L-seryl-tRNA(Sec) (bacterial route)
Step 1 of 1: L-seryl-tRNA(Sec) selenium transferase, gene selA (CHY_1803), UniProt Q3AB61, EC 2.9.1.1
  L-seryl-tRNA(Sec) + selenophosphate + H(+) = L-selenocysteinyl-tRNA(Sec) + phosphate [RHEA:22728]
  Cofactors: pyridoxal 5'-phosphate
  Location: Cytoplasm
  Function: Converts seryl-tRNA(Sec) to selenocysteinyl-tRNA(Sec) required for selenoprotein biosynthesis.
  Evidence for the pathway: by sequence model

Pathway: selenocysteinyl-tRNA(Sec) biosynthesis (aminoacyl-trna biosynthesis) in Carboxydothermus hydrogenoformans (strain ATCC BAA-161 / DSM 6008 / Z-2901).
